Pathway: pyridoxal 5'-phosphate biosynthesis
Organism: Fusobacterium nucleatum subsp. nucleatum (strain ATCC 25586 / DSM 15643 / BCRC 10681 / CIP 101130 / JCM 8532 / KCTC 2640 / LMG 13131 / VPI 4355)

Class: Cofactor biosynthesis

Member: Pyridoxal 5'-phosphate synthase subunit PdxS, gene pdxS (FN1463), UniProt Q8RDP7, EC 4.3.3.6
  aldehydo-D-ribose 5-phosphate + D-glyceraldehyde 3-phosphate + L-glutamine = pyridoxal 5'-phosphate + L-glutamate + phosphate + 3 H2O + H(+) [RHEA:31507]
  Evidence for the pathway: by sequence model
